Operon: ydfH to ydfI operon
Species: Bacillus subtilis 168
Database: SubtiWiki

Genes in order:
1. ydfH (BSU_05410): two-component sensor kinase (NarL family)
2. ydfI (BSU_05420): two-component response regulator
